Regulated entity: RAB21
Type: protein
Organism: Homo sapiens
Identifier: Q9UL25
Protein name: Ras-related protein Rab-21

Curated causal relations that act on it:
- 1-phosphatidyl-1D-myo-inositol 4,5-bisphosphate (small molecule) down-regulates the activity of RAB21 by binding.
  Evidence (PMID 19693279; Homo sapiens): It was demonstrated that wild-type Rab21 was transiently associated with macropinosomes. Rab21 was recruited to the macropinosomes after a decrease in PI(4,5)P(2) and PI(3,4,5)P(3) levels. Although Rab21 was largely colocalized with Rab5, the recruitment of Rab21 to the macropinosomes lagged a minute behind that of Rab5, and preceded that of Rab7.